Pathway: Calvin cycle
Organism: Guillardia theta (Cryptophyte) (Cryptomonas phi)

Class: Carbohydrate biosynthesis

Member: Glyceraldehyde-3-phosphate dehydrogenase, chloroplastic, gene GAPC1, UniProt O09452, EC 1.2.1.59
  D-glyceraldehyde 3-phosphate + phosphate + NADP(+) = (2R)-3-phospho-glyceroyl phosphate + NADPH + H(+) [RHEA:10296]
  D-glyceraldehyde 3-phosphate + phosphate + NAD(+) = (2R)-3-phospho-glyceroyl phosphate + NADH + H(+) [RHEA:10300]
  Location: Plastid, chloroplast
